MNXR147016: Aldehyde:oxygen oxidoreductase

Reaction: an aldehyde (MNXM277) + O2 (MNXM735438) + H2O (WATER) = H2O2 (MNXM732620) + Carboxylic acid (MNXM739620)
Not balanced or not checked.
Compounds:
- an aldehyde (MNXM277; chebi:17478), CHO*, charge 0, SMILES [*]C=O
- O2 (MNXM735438; chebi:15379), O2, charge 0, SMILES O=O
- H2O (WATER; mnx:WATER), H2O, charge 0, SMILES [H]O[H]
- H2O2 (MNXM732620; chebi:16240), H2O2, charge 0, SMILES [H]OO[H]
- Carboxylic acid (MNXM739620; seedM:cpd00049), CHO2*, charge 0, SMILES [*]C(=O)O[H]
EC numbers: 1.2.3.1 (aldehyde oxidase)

The same reaction in each source database:
- ModelSEED rxn05881 (Aldehyde:oxygen oxidoreductase; R00635): H2O + O2 + RCHO = H2O2 + Carboxylic acid + H+
